GLDC: innate immunity interactions
Curated in InnateDB. Organism: Homo sapiens.

- TLR10 physically interacts with GLDC (physical interaction). two hybrid, PMID 16482509